# Puerarin <=> Daidzein + 1,5-Anhydro-D-erythro-hex-1-en-3-ulose
KEGG reaction R13053

Equation:
Puerarin <=> Daidzein + 1,5-Anhydro-D-erythro-hex-1-en-3-ulose

Compounds:
Daidzein (C10208, C15H10O4)
Puerarin (C10524, C21H20O9)
1,5-Anhydro-D-erythro-hex-1-en-3-ulose (C22562, C6H8O5)

Substrate-product pairs:
Daidzein / Puerarin (RC01587)

Pathways:
Degradation of flavonoids (map00946)

Orthologs:
puerarin oxidase (dgpA, K26172)
deglycosylation enzyme subunit DgpB (dgpB, K26173)
deglycosylation enzyme subunit DgpC (dgpC, K26174)

Comment:
unclear reaction

References:
Nakamura K et al. Deglycosylation of the Isoflavone C-Glucoside Puerarin by a Combination of Two Recombinant Bacterial Enzymes and 3-Oxo-Glucose. Appl Environ Microbiol 86:e00607-20 (2020) PMID:32385077
